Enzyme: NEK6-subfamily protein kinase
EC 2.7.11.34
Class: Transferases > Transferring phosphorus-containing groups > Protein-serine/threonine kinases
Also called: NEK6; NEK7; nekl-3

Reaction:
  ATP + a [protein]-(L-serine/L-threonine) = ADP + a [protein]-(L-serine/L-threonine) phosphate

Substrates:
  ATP; [protein]-(L-serine/L-threonine)

Products:
  ADP; [protein]-(L-serine/L-threonine) phosphate

Comment:
  Requires Mg2+. NEK6 subfamily kinases are present in animals, though lost in insects, and include human NEK6 and NEK7 and C. elegans nekl-3. They are activated in mitosis by phosphorylation by NEK9 [1], and phosphorylate cytoskeletal proteins including EML4, KIF11A and KIF14 [4,2]. In C. elegans, nekl-3 is involved in clathrin-mediated endocytosis [5]. In peptide arrays, NEK6 prefers to phosphorylate Ser residues, with hydrophobic residues at -2 and +1 and charged residues at -1, -2 and +2 [3].

Orthologs:
  serine/threonine-protein kinase Nek6 (NEK6, K20875): human NEK6
  serine/threonine-protein kinase Nek7 (NEK7, K20876): human NEK7

History:
  EC 2.7.11.34 created 2022

References:
  Belham C et al. A mitotic cascade of NIMA family kinases. Nercc1/Nek9 activates the Nek6 and Nek7 kinases. J Biol Chem 278:34897-909 (2003) PMID:12840024
  Cullati SN et al. A bifurcated signaling cascade of NIMA-related kinases controls distinct kinesins in anaphase. J Cell Biol 216:2339-2354 (2017) PMID:28630147
  van de Kooij B et al. Comprehensive substrate specificity profiling of the human Nek kinome reveals unexpected signaling outputs. Elife 8:e44635 (2019) PMID:31124786
  Adib R et al. Mitotic phosphorylation by NEK6 and NEK7 reduces the microtubule affinity of EML4 to promote chromosome congression. Sci Signal 12:eaaw2939 (2019) PMID:31409757
  Joseph BB et al. Control of clathrin-mediated endocytosis by NIMA family kinases. PLoS Genet 16:e1008633 (2020) PMID:32069276
